Glycolate biosynthesis in Shigella flexneri

Class: Organic acid metabolism

Sub-pathway: glycolate from 2-phosphoglycolate
Step 1 of 1: Phosphoglycolate phosphatase, gene SF3403, UniProt Q83PX1, EC 3.1.3.18
  2-phosphoglycolate + H2O = glycolate + phosphate [RHEA:14369]
  Cofactors: Mg(2+), chloride
  Evidence for the pathway: by sequence model
